Organism: Homo sapiens
Source: CORUM
Cell line: HEK293T cells
Purification: coimmunoprecipitation
Reference: PMID 27226107

Subunits (2):
- NEDD4 (NEDD4 E3 ubiquitin protein ligase): E3 ubiquitin-protein ligase NEDD4
- SLC22A6 (solute carrier family 22 member 6): Solute carrier family 22 member 6

Complex: NEDD4-SLC22A6 complex
Human organic anion transporter 1 (hOAT1) (SLC22A6), expressed at the basolateral membrane of kidney proximal tubule cells, mediates the active renal secretion of a diverse array of clinically important drugs, including anti-human immunodeficiency virus therapeutics, antitumor drugs, antibiotics, antihypertensives, and anti-inflammatories. Nedd4 regulates hOAT1 (SLC22A6) ubiquitination, expression, and transport activity through its WW2 and WW3 domains.
Functions: organic anion transport
